Reaction: Lecithin (MNXM1107699) + 2 H2O (WATER) = sn-glycerol 3-phosphocholine (MNXM1369256) + 2 Fatty acid (MNXM739622)
Not balanced or not checked.
Compounds:
- Lecithin (MNXM1107699; seedM:cpd11624), C10H18NO8P*2, charge 0, SMILES [*]C(=O)OCC(COP(=O)([O-])OCC[N+](C)(C)C)OC([*])=O
- H2O (WATER; mnx:WATER), H2O, charge 0, SMILES [H]O[H]
- sn-glycerol 3-phosphocholine (MNXM1369256; chebi:16870), C8H20NO6P, charge 0, SMILES C[N+](C)(C)CCOP(=O)([O-])OC[C@H](O)CO
- Fatty acid (MNXM739622; seedM:cpd19000), CHO2*, charge 0, SMILES [*]C(=O)O[H]

The same reaction in each source database:
- ModelSEED: 2 H2O + Lecithin = 2 H+ + Glycerophosphocholine + 2 Fatty acid

Names: phosphatidylcholine acylhydrolase

Source identifiers: ModelSEED rxn39288
MetaNetX MNXR182869
